# D-Xylulose 5-phosphate + Enzyme N6-(lipoyl)lysine <=> D-Glyceraldehyde 3-phosphate + [Lipoyl-carrier protein]-N6-[glycolyl-(R)-dihydrolipoyl]-L-lysine
KEGG reaction R13513

Equation
D-Xylulose 5-phosphate + Enzyme N6-(lipoyl)lysine <=> D-Glyceraldehyde 3-phosphate + [Lipoyl-carrier protein]-N6-[glycolyl-(R)-dihydrolipoyl]-L-lysine

Compounds
- D-Glyceraldehyde 3-phosphate (C00118, C3H7O6P)
- D-Xylulose 5-phosphate (C00231, C5H11O8P)
- Enzyme N6-(lipoyl)lysine (C15972, C8H14NOS2R)
- [Lipoyl-carrier protein]-N6-[glycolyl-(R)-dihydrolipoyl]-L-lysine (C23051)

Enzymes
- D-xylulose 5-phosphate:acyl-carrier protein glycolyltransferase system (EC 2.3.1.330)
